Organism: Homo sapiens

Causal relations, from stimulus to outcome:
- ERN1 down-regulates the activity of JNK (protein family) (indirect).
  Evidence (PMID 31226023; Homo sapiens): The kinase activity of IRE1 also activates a signaling cascade that ultimately activates c-Jun N-terminal kinase (JNK)
- ERN1 increases the expression of XBP1 by post transcriptional regulation.
  Evidence (PMID 31226023; Homo sapiens): Upon activation by oligomerization and autophosphorylation, the cytosolic RNase domain of IRE1 mediates an unconventional splicing of the mRNA of X-box-binding protein 1 (XBP1). The spliced and frameshifted transcript encodes XBP1S, a bZIP transcription factor inducing the expression of numerous UPR effector genes that enhance ER folding capacity.
- DDX58 (Antiviral innate immune response receptor RIG-I) up-regulates the activity of MAVS by binding.
  Evidence (PMID 19052324; Homo sapiens): Initially, RIG-I and MDA5 sense dsRNA in the cytoplasm, produced as a by-product of RNA virus replication.Once one or both of these sensors are activated, they interact with a mitochondrial membrane protein called MAVS (mitochondrial antiviral) (also called IPS1, Cardif, and VISA). They signal to the mitochondrial membrane protein MAVS, which in turn activates the kinases TBK1 and IKKɛ.
- EGFR (Epidermal growth factor receptor) up-regulates the activity of IKBKE by phosphorylation at Tyr153 (GEEGQSIyKLTDFGA), Tyr179 (SVYGTEEyLHPDMYE).
  Evidence (PMID 27287717; Homo sapiens): EGFR phosphorylates IKBKE at tyrosine-153 and -179 residues. To understand the mechanism by which IKBKE is activated by mutant EGFR, we first investigated if activating mutation of EGFR is able to form a complex with IKBKE.
  Evidence (PMID 27287717; Homo sapiens): To understand the mechanism by which IKBKE is activated by mutant EGFR, we first investigated if activating mutation of EGFR is able to form a complex with IKBKE. While wild-type and mutant EGFR directly interacted with IKBKE, only mutant EGFR phosphorylated IKBKE on residues Y153 and Y179.
  Evidence (PMID 27287717; Homo sapiens): EGFRL858R/T790M phosphorylates IKBKE at tyrosine residues. While wild-type and mutant EGFR directly interacted with IKBKE, only mutant EGFR phosphorylated IKBKE on residues Y153 and Y179.
- EGFR up-regulates the activity of EGFR by phosphorylation at Tyr1092 (TFLPVPEyINQSVPK), Tyr1069 (EDSFLQRySSDPTGA), Tyr1016 (DVVDADEyLIPQQGF), Tyr1110 (GSVQNPVyHNQPLNP), Tyr1172 (ISLDNPDyQQDFFPK), Tyr1197 (STAENAEyLRVAPQS), Tyr869 (LGAEEKEyHAEGGKV).
  Evidence (PMID 16122376; Mus musculus, 32D cell; Dimerization mediated by a beta hairpin, which protudes from the S1 domains of each ligand bound monomer): EGFR possesses three major and two minor tyrosine autophosphorylation sites located at Y1068, Y1148, Y1173, and at Y992 and Y1086 respectively. In addition, EGFR Y1114 is preceded by glutamic acid (Figure 1), which should be preferred by the EGFR kinase as indicated in previous work
  Evidence (PMID 10653583; Homo sapiens, HeLa cell; Dimerization mediated by a beta hairpin, which protudes from the S1 domains of each ligand bound monomer): After binding of epidermal growth factor (EGF), the EGF receptor (EGFR) becomes autophosphorylated via tyrosine.
  Evidence (PMID 10635327; Homo sapiens): Initially, an autophosphorylation reaction creates docking sites for several signaling proteins, including a Cbl binding site at tyrosine 1045 of EGFR.
- EGFR up-regulates PI3K (complex) by binding.
  Evidence (PMID 14967450; Homo sapiens): The egf-r coimmunoprecipitated with p85 alpha
  Evidence (PMID 26918608; Homo sapiens, MCF-7 cell, breast cancer cell): P85alpha promotes nucleolin transcription and subsequently enhances EGFR mRNA stability and EGF-induced malignant cellular transformation.
- EGFR up-regulates the activity of GRB2 by binding.
  Evidence (PMID 24697349; Homo sapiens): Adaptor protein Grb2 binds phosphotyrosines in the epidermal growth factor (EGF) receptor (EGFR) and thereby links receptor activation to intracellular signaling cascades.
  Evidence (PMID 16729043; in vitro, HeLa cell): We determined interaction partners to all cytosolic tyrosine residues of the four members of the ErbB-receptor family in an unbiased fashion by quantitative proteomics using pull-down experiments with pairs of phosphorylated and nonphosphorylated synthetic peptides. Each receptor had characteristic preferences for interacting proteins and most interaction partners had multiple binding sites on each receptor. EGFR and ErbB4 had several docking sites for Grb2, while ErbB3 was characterized by six binding sites for PI3K.
  Evidence (PMID 7518560; Mus musculus, NIH-3T3 cell): Erbb1 recruites grb2 through sh2 domain;from these studies, we concluded that grb2 binds directly to the egfr at y-1068, to a lesser extent at y-1086, and indirectly at y-1173. Egfr has six binding sites for the adapter protein grb2, and erbb4 has five, each with different binding strength several tyrosine-based motifs recruit a number of signal transducers to the phosphorylated form of erbb1 such as the adaptor proteins growth-factor-receptor bound-2 (grb2) and src-homology-2-containing (shc).
- EGFR up-regulates the activity of PARP1 by phosphorylation.
  Evidence (PMID 30573522; Homo sapiens): EGFR and MET heterodimer interacts with and phosphorylates PARP1.
- EGFR up-regulates the activity of JAK1 (indirect).
  Evidence (PMID 15284024; Mus musculus, keratinocyte; JAK activation occurs upon ligand-mediated receptor multimerization because two JAKs are brought into close proximity, allowing trans-phosphorylation. The activated JAKs subsequently phosphorylate additional targets, including both the receptors and the major substrates, STATs.): Two possibilities for STAT activation exist: a janus kinase (JAK)-dependent and a JAK-independent mechanism. Herein, we demonstrate that EGFR overexpression in primary esophageal keratinocytes activates STAT in a JAK-dependent fashion
- EGFR acts, with unknown effect, on GRB2 by phosphorylation at Tyr209 (TGMFPRNyVTPVNRN).
  Evidence (PMID 11726515; Homo sapiens, A-431 cell): Phosphorylation of grb2 by bcr/abl or egf receptor reduced its sh3-dependent binding to sos in vivo, but not its sh2-dependent binding to bcr/abl. Tyr209 within the c-terminal sh3 domain of grb2 was identified as one of the tyrosine phosphorylation sites
- TNF (Tumor necrosis factor) increases the expression of IL6 by transcriptional regulation (indirect).
  Evidence (PMID 32446778; Homo sapiens; doi: 10.1016/j.cytogfr.2020.05.003): Interleukin-6 (IL-6) deserves a more extensive discussion in view of its involvement in the coronavirus-induced cytokine storm. The production of this cytokine is increased by IL-1β and tumor necrosis factor (TNF- α)
- TNF up-regulates AKT (protein family) (indirect).
  Evidence (PMID 11287630; Homo sapiens): Tumor necrosis factor (tnf) inhibited insulin-promoted tyrosine phosphorylation of irs-1 and activated the akt/protein kinase b serine-threonine kinase, a downstream target for phosphatidylinositol 3-kinase
- TNF up-regulates the activity of PI3K (complex) (indirect).
  Evidence (PMID 10485710; Mus musculus): Tnf activates phosphatidylinositol-3-oh kinase (pi(3)k).
- TNF up-regulates the activity of NfKb-p65/p50 (complex) (indirect).
  Evidence (PMID 8530143; Homo sapiens): Data from our laboratory demonstrate that the TNF signal transduction pathway-mediating NF-kappa B activation involves two phospholipases, a phosphatidylcholine-specific phospholipase C (PC-PLC) and an endosomal acidic sphingomyelinase (aSMase). The aSMase activation by TNF is secondary to the generation of 1,2-diacylglycerol (DAG) produced by a TNF-responsive PC-PLC. SMase and its product ceramide induce degradation of the NF-kappa B inhibitor I kappa B as well as NF-kappa B activation.
- TNF up-regulates the activity of TNFRSF1A by binding.
  Evidence (PMID 17151142; Homo sapiens): TNF-α has two distinct plasma membrane receptors known as p55 and p75. These data indicate that myogenic activation of p38 requires TNF-alpha receptor-mediated signaling
  Evidence (PMID 14732063; Homo sapiens): Tumour necrosis factor (TNF) exerts two main effects: a beneficial one as an anti-infection, anti-tumour cytokine, and a detrimental one in the systemic inflammatory response syndrome (SIRS). Two receptors (TNF-R) mediate these effects. two distinct types of TNF-Rs have been identified and molecularly cloned: TNF-R55 (also referred to as TNFR1, p55 or CD120a) and TNF-R75 (also called TNFR2, p75 or CD120b)
  Evidence (PMID 21133840; Homo sapiens): TNF alpha and IFN gamma exhibit a cross-talk at the level of TNFR1 to induce activation of macrophages
  Evidence (PMID 23070005; Homo sapiens): For TNFR1, the cytokine TNFα binds to the receptor and triggers its trimerization, which leads to the assembly of the receptor complex and initiation of signaling.
  Evidence (PMID 10634209; Homo sapiens): TNF-induced apoptosis is mediated primarily through the activation of type I receptors
  Evidence (PMID 11502070; Homo sapiens): Binding of tnf to the extracellular domain of tnfrsf1a leads to homotrimerization.
- TNF up-regulates Inflammation (phenotype) (indirect).
  Evidence (PMID 18231581; Homo sapiens): Induction and over-production of proinflammatory cytokines and chemokines, such as IL-6, IL-8, TNF-a and INF-c, were considered to be main mediators in the pathogenesis of SARS
- TNF up-regulates the activity of Inflammation (phenotype) (indirect).
  Evidence (PMID 23685857; Homo sapiens): Tumor necrosis factor α (TNF-α, also known as cachectin) is a strong pro-inflammatory cytokine which plays an important role in the immune system during inflammation, cell proliferation, differentiation and apoptosis
- IL6 (Interleukin-6) up-regulates Inflammation (phenotype) (indirect).
  Evidence (PMID 18231581; Homo sapiens): Induction and over-production of proinflammatory cytokines and chemokines, such as IL-6, IL-8, TNF-a and INF-c, were considered to be main mediators in the pathogenesis of SARS
- EIF4E (Eukaryotic translation initiation factor 4E) up-regulates Protein_synthesis (phenotype) (indirect).
  Evidence (PMID 15094766; Homo sapiens): A key player in the regulation of translation is the mRNA 5' cap-binding protein eIF4E, which is the rate-limiting member of the eIF4F complex
- CTSL (Procathepsin L) up-regulates the activity of S (Spike glycoprotein, Severe acute respiratory syndrome coronavirus 2) by cleavage.
  Evidence (PMID 32142651; Homo sapiens, CACO-2 cell): SARS-2-S can use both CatB/L as well as TMPRSS2 for priming in these cell lines.
- CTSL up-regulates the activity of S (Spike glycoprotein, Severe acute respiratory syndrome-related coronavirus) by cleavage.
  Evidence (PMID 16081529; in vitro): A cell-free membrane-fusion system demonstrates that engagement of receptor followed by proteolysis is required for SARS-CoV membrane fusion and indicates that cathepsin L is sufficient to activate membrane fusion by SARS-CoV S. These results suggest that SARS-CoV infection results from a unique, three-step process: receptor binding and induced conformational changes in S glycoprotein followed by cathepsin L proteolysis within endosomes. The requirement for cathepsin L proteolysis identifies a previously uncharacterized class of inhibitor for SARS-CoV infection.
- CTSB (Cathepsin B) up-regulates the activity of S (Spike glycoprotein, Severe acute respiratory syndrome coronavirus 2) by cleavage.
  Evidence (PMID 32142651; Homo sapiens, CACO-2 cell): SARS-2-S can use both CatB/L as well as TMPRSS2 for priming in these cell lines.
- ATF4 (Cyclic AMP-dependent transcription factor ATF-4) represses the expression of HSPA5 by transcriptional regulation (indirect).
  Evidence (PMID 16205636; Homo sapiens): Suppression of ATF4 expression by small interfering RNA (siRNA) partially inhibited the celecoxib-dependent upregulation of GRP78.
- ATF4 increases the expression of DDIT3 by transcriptional regulation.
  Evidence (PMID 31226023; Homo sapiens): ATF4 also induces another bZIP protein C/EBP-homologous protein (CHOP), which is responsible for triggering apoptosis in cells under prolonged ER stress. ATF4 and CHOP further induce growth arrest and DNA damage–inducible protein 34 (GADD34),a regulatory subunit of protein phosphatase 1 (PP1) that dephosphorylates eIF2α. This negative feedback mechanism enables protein synthesis to resume after resolution of ER stress.
- ATF4 increases the expression of PPP1R15A by transcriptional regulation.
  Evidence (PMID 31226023; Homo sapiens): ATF4 also induces another bZIP protein C/EBP-homologous protein (CHOP), which is responsible for triggering apoptosis in cells under prolonged ER stress. ATF4 and CHOP further induce growth arrest and DNA damage–inducible protein 34 (GADD34),a regulatory subunit of protein phosphatase 1 (PP1) that dephosphorylates eIF2α. This negative feedback mechanism enables protein synthesis to resume after resolution of ER stress.
- EIF2AK2 (Interferon-induced, double-stranded RNA-activated protein kinase) up-regulates EIF2AK2 by phosphorylation at Thr90 (SPLLLTTtNSSEGLS), Thr258 (DMKETKYtVDKRFGM), Ser83 (NKEKKAVsPLLLTTT), Thr89 (VSPLLLTtTNSSEGL), Thr88 (AVSPLLLtTTNSSEG), Ser242 (NQRKAKRsLAPRFDL), Thr255 (DLPDMKEtKYTVDKR).
  Evidence (PMID 11152499; Homo sapiens): Taken together, these results show that pkr is autophosphorylated on serine 83 and threonines 88, 89, and 90, that this autophosphorylation may enhance kinase activation, and that the inhibition of pkr by hcv e2 is not solely due to duplication of and competition with these autophosphorylation sites.
  Evidence (PMID 11152499; Homo sapiens): We previously identified four autophosphorylated amino acids and elucidated their participation in pkr activation.Replacement Of all four of these residues in pkr with alanines did not dramatically affect kinase activity in vitro or in yeast saccharomyces cerevisiae.However, when coupled with mutations of serine 242 and threonines 255 and 258 in the central region, these mutations increased pkr protein expression in mammalian cells, consistent with diminished kinase activity.
- EIF2AK2 up-regulates the activity of NLRP3 inflammasome (complex) by binding.
  Evidence (PMID 22801494; Homo sapiens, HEK-293 cell): Here we identify a role for double-stranded RNA-dependent protein kinase (PKR, also known as EIF2AK2) in inflammasome activation. PKR physically interacts with several inflammasome components, including NOD-like receptor (NLR) family pyrin domain-containing 3 (NLRP3), NLRP1, NLR family CARD domain-containing protein 4 (NLRC4), absent in melanoma 2 (AIM2), and broadly regulates inflammasome activation.
- EIF2AK2 up-regulates the activity of EIF2AK2 by phosphorylation at Tyr101 (EGLSMGNyIGLINRI), Tyr293 (HRIDGKTyVIKRVKY), Tyr162 (QLAAKLAyLQILSEE), Thr446 (LKNDGKRtRSKGTLR), Thr451 (KRTRSKGtLRYMSPE).
  Evidence (PMID 16373505; in vitro): PKR autophosphorylates on Y101, Y162, and Y293 in vitro. Site-specific tyrosine phosphorylation is essential for efficient dsRNA-binding, dimerization, kinase activation and eIF2alpha phosphorylation of PKR.
  Evidence (PMID 11337501; Saccharomyces cerevisiae): Trans-autophosphorylation of Thr-446 and Thr-451 by the two kinase moieties in a PKR dimer. autophosphorylation in the activation loop would promote proper alignment of key catalytic residues, or the correct orientation of the two lobes of the PKR kinase domain, required for substrate binding or phosphoryl transfer
  Evidence (PMID 16373505; Homo sapiens, HT-1080 cell): PKR autophosphorylates on Y101, Y162, and Y293. The introduction of the Y293F mutation causes significant defects in PKR autophosphorylation and eIF2α phosphorylation, providing evidence for a critical function of this phosphorylated residue.
  Evidence (PMID 11337501; Homo sapiens, HeLa cell): Taken together, our findings support the idea that binding of pkr to dsrna increases autophosphorylation in the activation loop of the kinase domain (fig. 9). Because dsrna binding promotes dimerization, this would facilitate trans-autophosphorylation of thr-446 and thr-451 by the two kinase moieties in a pkr dimer
  Evidence (PMID 16373505; Homo sapiens, HT-1080 cell): PKR autophosphorylates on Y101, Y162, and Y293. unctional characterization of Y101F and Y162F mutants revealed that phosphorylation at these sites is needed for efficient dsRNA binding and kinase dimerization and activation.
- EIF2AK2 down-regulates EIF2S1 by phosphorylation at Ser52 (MILLSELsRRRIRSI).
  Evidence (PMID 16179259; Homo sapiens): The antiviral protein kinase pkr inhibits protein synthesis by phosphorylating the translation initiation factor eif2alpha on ser51the protein kinases pkr, hri, perk, and gcn2 specifically phosphorylate ser51 on the _ subunit of the translation initiation factor eif2, a gtp binding protein that delivers the initiator methionyl-trna to the small ribosomal subunit in the first step of translation initiation. Phosphorylation of eif2_ converts eif2 from a substrate to an inhibitor of its gdp-gtp exchange factor eif2b, thereby blocking protein synthesis
- EIF2AK2 up-regulates Immune_response (phenotype) (indirect).
  Evidence (PMID 27712625; Homo sapiens): The activated kinases then phosphorylate the signal transducers and transcription factors STAT1 and STAT2, which form a complex with IRF9 (ISGF3) that enters the nucleus to transactivate promoters of an antiviral gene expression program. Genes that are specifically upregulated by IFNs are collectively called ISGs (IFN-stimulated genes). The kinase PKR is an ISG product acting as a signaling PRR on one hand (see earlier), but its main function in antiviral defense is the inhibition of protein synthesis.PKR has a broad antiviral spectrum.
- EIF2AK2 destabilizes NFKBIA by phosphorylation at Ser32 (LLDDRHDsGLDSMKD).
  Evidence (PMID 10723127): As described for other stimuli, following pIC treatment, PKR phosphorylates the NF-kappa B inhibitor I kappa B alpha at serine 32 before degradation.
- EIF2AK2 down-regulates the activity of EIF2S1 by phosphorylation.
  Evidence (PMID 31226023; Homo sapiens): Besides PERK, eIF2α can also be phosphorylated by three other kinases: heme-regulated inhibitor kinase (HRI), general control nonderepressible 2 (GCN2), and PKR. PKR is an interferon-stimulated gene (ISG) activated by binding of double-stranded RNA (dsRNA), a common intermediate during the replication of DNA and RNA viruses. Together, these four eIF2α kinases and their convergent downstream signaling pathways are known as the integrated stress response (ISR)
- EIF2AK2 up-regulates the activity of MAP2K6 by phosphorylation.
  Evidence (PMID 15229216; Homo sapiens): Consistent with this observation, PKR was capable of activating MKK6 as assessed in a coupled kinase assay containing the components of the p38 MAPK pathway. In vitro kinase assays revealed that MKK6 was efficiently phosphorylated by PKR, and this could be inhibited by 2-aminopurine.
- FAS (Tumor necrosis factor receptor superfamily member 6) up-regulates the activity of FAS by binding.
  Evidence (PMID 14585074; Homo sapiens): The fas receptor, upon binding to the fasl, trimerizes
  Evidence (PMID 19305384; Homo sapiens, B-lymphocyte): Fas/FasL, TRAIL/DR4, TRAIL/DR5 and TNF-alpha/TNFR1 are ligand/receptor pairs of the tumor necrosis factor/nerve growth factor family, which are able to induce apoptosis by trimerization of the receptor by its corresponding ligand.
- FAS up-regulates the activity of RIPK1 by binding.
  Evidence (PMID 7538908; Mus musculus, NIH-3T3 cell): Fas associates with rip. Rip is a novel form of apoptosis-inducing protein
- FAS up-regulates the activity of FADD by binding.
  Evidence (PMID 21959933; Homo sapiens): Aggregation-induced conformational changes in fas lead to the formation of the death-inducing signalling complex (disc) which involves recruitment of the adaptor protein fadd/mort1 through a homotypic interaction of death domains, present in both the intracellular region of fas and the c-terminus of fadd.
- TGFBR1 (TGF-beta receptor type-1) up-regulates the activity of TRAF6 by binding.
  Evidence (PMID 18758450; Homo sapiens, HEK-293T cell): Here we report that the ubiquitin ligase (e3) traf6 interacts with a consensus motif present in tbetari. The tbetari-traf6 interaction is required for tgf-beta-induced autoubiquitylation of traf6 and subsequent activation of the tak1-p38/jnk pathway, which leads to apoptosis.
  Evidence (PMID 18922473; Homo sapiens, HEK-293 cell): We report here that TRAF6 is specifically required for the Smad-independent activation of JNK and p38 and its carboxyl TRAF homology domain physically interacts with TGF-² receptors
- TGFBR1 up-regulates ERK1/2 (protein family) (indirect).
  Evidence (PMID 26194464; Homo sapiens): TbRI phosphorylates not only the C-termini of R-Smads but also activates various protein kinases including mitogen-activated protein kinases (MAPKs): extracellular signal regulated kinase (ERK), c-Jun N-terminal kinase (JNK) and p38 MAPK (p38), which then phosphorylate the variable linker regions of R-Smad
- TGFBR1 up-regulates the activity of SMAD3 by phosphorylation at Ser423 (SPSIRCSsVS), Ser425 (SIRCSSVs).
  Evidence (PMID 19458083; Mus musculus, Mv1Lu cell, C2C12 cell): A major event leading to smad3 activation is the tgf-beta-induced, tbetari-mediated phosphorylation at two c-terminal serine residues, ser-423 and ser-425, which triggers dissociation of smad3 from its receptors to form a complex with smad4 and accumulate in the nucleus
  Evidence (PMID 19458083; Mus musculus, Mv1Lu cell, C2C12 cell): A major event leading to Smad3 activation is the TGF-beta-induced, TbetaRI-mediated phosphorylation at two C-terminal serine residues, Ser-423 and Ser-425, which triggers dissociation of Smad3 from its receptors to form a complex with Smad4 and accumulate in the nucleus
  Evidence (PMID 19701891; Homo sapiens): The binding of TGF‐β1 to its receptor complex activates the intracellular kinase domain of TGF‐βRII, which leads to the phosphorylation and activation of Smad2, Smad3 and Smad4 as well as non‐Smad proteins (Smad‐independent pathway)
- TGFBR1 up-regulates PI3K (complex) by binding.
  Evidence (PMID 9435577; Homo sapiens, respiratory smooth muscle): These studies revealed that PI 3-kinase is associated in vivo with both TGF-_ receptor subtypes and that TGF-_1 stimulation enhances PI 3-kinase activity associated with type I TGF-_ receptor in hASM cells.
- TGFBR1 increases the expression of SERPINE1 by transcriptional regulation (indirect).
  Evidence (PMID 28520219; Homo sapiens): The transforming growth factor-β pathway is the major driver of fibrotic response. Plasminogen activator inhibitor-1 (PAI-1) is a crucial downstream target of this pathway. Transforming growth factor-β positively regulates PAI-1 gene expression via two main pathways including Smad-mediated canonical and non-canonical pathways.
- TGFBR2 (TGF-beta receptor type-2) up-regulates PI3K (complex) by binding.
  Evidence (PMID 9435577; Homo sapiens, respiratory smooth muscle): These studies revealed that PI 3-kinase is associated in vivo with both TGF-_ receptor subtypes and that TGF-_1 stimulation enhances PI 3-kinase activity associated with type I TGF-_ receptor in hASM cells.
- TGFBR2 up-regulates the activity of TGFBR2 by phosphorylation at Tyr259 (KGRFAEVyKAKLKQN), Tyr336 (AKGNLQEyLTRHVIS), Tyr424 (GQVGTARyMAPEVLE), Ser213 (TRKLMEFsEHCAIIL), Ser409 (LRLDPTLsVDDLANS).
  Evidence (PMID 9169454; in vitro): Tryptic mapping and amino acid sequencing of in vitro autophosphorylated type ii receptor cytoplasmic domain allowed the localization of the sites of tyrosine phosphorylation to positions 259, 336, and 424. Replacement of all three tyrosines with phenylalanines strongly inhibited the kinase activity of the receptor, suggesting that tyrosine autophosphorylation may play an autoregulatory role for the kinase activity of this receptor.
  Evidence (PMID 9155023; Homo sapiens, HEK-293T cell): Here we show that TbetaRII kinase is regulated intricately by autophosphorylation on at least three serine residues. Ser213, in the membrane-proximal segment outside the kinase domain, undergoes intra-molecular autophosphorylation which is essential for the activation of TbetaRII kinase activity, activation of TbetaRI and TGF-beta-induced growth inhibition.
  Evidence (PMID 9155023; Homo sapiens, HEP-3B cell): Ser213, in the membrane-proximal segment outside the kinase domain, undergoes intra-molecular autophosphorylation which is essential for the activation of TbetaRII kinase activity, activation of TbetaRI and TGF-beta-induced growth inhibition. In contrast, phosphorylation of Ser409 and Ser416, located in a segment corresponding to the substrate recognition T-loop region in a three-dimensional structural model of protein kinases, is enhanced by receptor dimerization and can occur via an intermolecular mechanism. Phosphorylation of Ser409 is essential for TbetaRII kinase signaling, while phosphorylation of Ser416 inhibits receptor function.
- TGFBR2 up-regulates the activity of TGFBR1 by phosphorylation at Ser172 (SLDRPFIsEGTTLKD), Thr176 (PFISEGTtLKDLIYD), Thr200 (LPLLVQRtIARTIVL), Thr204 (VQRTIARtIVLQESI).
  Evidence (PMID 8576253; Homo sapiens): Recent studies have revealed that upon TGF-beta binding several serine and threonine residues in the GS domain of TGF-beta type I receptor (T beta R-I) are phosphorylated by TGF-beta type II receptor (T beta R-II) and that the phosphorylation of GS domain is essential for TGF-beta signalingThese observations indicate that serine 172 and threonine 176 of T beta R-I are dispensable for extracellular matrix protein production but essential to the growth inhibition by TGF-beta
  Evidence (PMID 8576253; in vitro): From our present data, it is not easy to deduce the mechanistic significance of serine 172 and threonine 176 of TβR-I in TGF-β signaling. Although it was reported that TGF-β-induced phosphorylation of these residues was not detected in vivo(22), it is still possible that TβR-II may phosphorylate these residues as minor phosphorylation site(s).
  Evidence (PMID 7774578; Neogale vison): The TGF-beta type II receptor (T beta R-II) is a transmembrane serine/threonine kinase that, upon ligand binding, recruits and phosphorylates a second transmembrane kinase, T beta R-I, as a requirement for signal transduction. In contrast to the relatively innocuous nature of single site mutations in the ttsgsgsg sequence, mutation of thr200 or 204 to valine causes marked losses in ligand-induced phosphorylation and signaling.
  Evidence (PMID 7774578; Neogale vison): The tgf-beta type ii receptor (t beta r-ii) is a transmembrane serine/threonine kinase that, upon ligand binding, recruits and phosphorylates a second transmembrane kinase, t beta r-i, as a requirement for signal transduction. In contrast to the relatively innocuous nature of single site mutations in the ttsgsgsg sequence, mutation of thr200 or 204 to valine causes marked losses in ligand-induced phosphorylation and signaling.
- TGFBR2 up-regulates TGFBR1 by phosphorylation.
  Evidence (PMID 26194464; Homo sapiens): TGF-b ligands bind to TGF-b type II receptor (TbRII), which transphosphorylates and activates TGF-b type I receptor (TbRI).
- TGFBR2 down-regulates the activity of TGFBR2 by phosphorylation at Ser416 (SVDDLANsGQVGTAR); regulator modified by phosphorylation:Ser213.
  Evidence (PMID 9155023; Homo sapiens, HEP-3B cell): Ser213, in the membrane-proximal segment outside the kinase domain, undergoes intra-molecular autophosphorylation which is essential for the activation of TbetaRII kinase activity, activation of TbetaRI and TGF-beta-induced growth inhibition. In contrast, phosphorylation of Ser409 and Ser416, located in a segment corresponding to the substrate recognition T-loop region in a three-dimensional structural model of protein kinases, is enhanced by receptor dimerization and can occur via an intermolecular mechanism. Phosphorylation of Ser409 is essential for TbetaRII kinase signaling, while phosphorylation of Ser416 inhibits receptor function.
  Evidence (PMID 9155023; Homo sapiens): Tbetarii kinase is regulated intricately by autophosphorylation on at least three serine residues. Phosphorylation of ser416 inhibits receptor function.
- TGFBR2 up-regulates the activity of PI3K (complex) by binding.
  Evidence (PMID 19114990; Homo sapiens): In immunoprecipitation esperiments, the TGF _ RII receptor was found to be constitutively associated with p85, the regulatory subunity of PI3K
- MAP2K4 (Dual specificity mitogen-activated protein kinase kinase 4) up-regulates the activity of JNK (protein family) by phosphorylation.
  Evidence (PMID 11062067; Homo sapiens): Here we report that mkk4 shows a striking preference for the tyrosine residue (tyr-185), and mkk7 a striking preference for the threonine residue (thr-183) in three sapk1/jnk1 isoforms tested (jnk1 alpha 1, jnk2 alpha 2 and jnk3 alpha 1).
  Evidence (PMID 21561061; Homo sapiens, HuH-7 cell): Activation of JNK pathway components in 3b-expressing cells was assessed by analyzing levels of active phosphorylated formsof JNK and its upstream kinase MEK4. An enhanced phosphor-ylation of JNK and MEK4 was observed in cells expressing 3b ascompared to control cells expressing GFP
  Evidence (PMID 8974401; Homo sapiens, COS-7 cell): A MAP kinase kinase kinase (MAPKKK), termed ASK1, was identified that activated two different subgroups of MAP kinase kinases (MAPKK), SEK1 (or MKK4) and MKK3/MAPKK6 (or MKK6), which in turn activated stress-activated protein kinase (SAPK, also known as JNK; c-Jun amino-terminal kinase) and p38 subgroups of MAP kinases, respectively.
- MAP2K4 up-regulates the activity of MAP2K4 by phosphorylation at Thr261 (LVDSIAKtRDAGCRP), Ser257 (ISGQLVDsIAKTRDA).
  Evidence (PMID 9162092; in vitro): Ser221 and, to a lesser extent, Thr225 in MKK4 as necessary sites for basal and MEKK-induced autophosphorylation and activation of MKK4.
- MAP2K4 up-regulates the activity of p38 (protein family) by phosphorylation.
  Evidence (PMID 7839144; Chlorocebus aethiops, COS-7 cell): Two human MAP kinase kinases (MKK3 and MKK4) were cloned that phosphorylate and activate p38 MAP kinase.
- MAP2K4 up-regulates the activity of MAPK8 by phosphorylation at Tyr185 (TSFMMTPyVVTRYYR), Thr183 (AGTSFMMtPYVVTRY).
  Evidence (PMID 11062067; in vitro): Stress-activated protein kinase 1 (SAPK1), also called c-Jun N-terminal kinase (JNK), becomes activated in vivo in response to pro-inflammatory cytokines or cellular stresses. Its full activation requires the phosphorylation of a threonine and a tyrosine residue in a Thr-Pro-Tyr motif, which can be catalysed by the protein kinases mitogen-activated protein kinase kinase (MKK)4 and MKK7. Here we report that MKK4 shows a striking preference for the tyrosine residue (Tyr-185), and MKK7 a striking preference for the threonine residue (Thr-183) in three SAPK1/JNK1 isoforms tested (JNK1 alpha 1, JNK2 alpha 2 and JNK3 alpha 1).
  Evidence (PMID 9724739; Homo sapiens, HEK-293 cell): MKK4/7, in turn, phosphorylates JNK on residues 183 and 185 (17 –20). Activated JNK phosphorylates its substrates, c-Jun, ATF2, ELK1, and p53
- CASP9 (Caspase-9) up-regulates the activity of CASP3 by cleavage.
  Evidence (PMID 9390557; Homo sapiens, HeLa cell): Activated caspase-9 in turn cleaves and activates caspase-3. Mutation of the active site of caspase-9 attenuated the activation of caspase-3 and cellular apoptotic response in vivo, indicating that caspase-9 is the most upstream member of the apoptotic protease cascade.
  Evidence (PMID 15657060; Homo sapiens): Following autoprocessing in the apoptosome, caspase-9 cleaves and activates caspase-3.
- BID (BH3-interacting domain death agonist) down-regulates the activity of BCL2L1 by binding.
  Evidence (PMID 22464442; Homo sapiens, MCF-7 cell): Overexpression of antiapoptotic proteins including Bcl-XL and/or Bcl-2 contributes to tumor initiation, progression, and resistance to therapy by direct interactions with proapoptotic BH3 proteins. Release of BH3 proteins from antiapoptotic proteins kills some cancer cells and sensitizes others to chemotherapy. Binding of Bcl-XL and Bcl-2 to the BH3 proteins Bad, Bid, and the three major isoforms of Bim was measured for fluorescent protein fusions in live cells using fluorescence lifetime imaging microscopy and fluorescence resonance energy transfer.
- BID up-regulates the activity of CYCS (indirect).
  Evidence (PMID 9727492; Homo sapiens; Translocation from Mitochondria to Cytosol): TBID induces first the clustering of mitochondria around the nuclei and release of cytochrome c.
- BID up-regulates BAX by binding.
  Evidence (PMID 10629050; Homo sapiens): Bid, a bh3-domain-only protein which interacts with bax, was able to trigger a conformational change in bax.
  Evidence (PMID 12242151; Homo sapiens): We find short peptides representing the alpha-helical bh3 domains of bid or bim are capable of inducing oligomerization of bak and bax to release cytochrome cthe first alfa helix of bax plays a necessary role in its ligand-induced activation by the bh3-only proteins bid and puma
  Evidence (PMID 17289999; Homo sapiens): We find short peptides representing the alpha-helical bh3 domains of bid or bim are capable of inducing oligomerization of bak and bax to release cytochrome cthe first alfa helix of bax plays a necessary role in its ligand-induced activation by the bh3-only proteins bid and puma
  Evidence (PMID 15574335; Homo sapiens): We find short peptides representing the alpha-helical bh3 domains of bid or bim are capable of inducing oligomerization of bak and bax to release cytochrome cthe first alfa helix of bax plays a necessary role in its ligand-induced activation by the bh3-only proteins bid and puma
- PPP2CA (Serine/threonine-protein phosphatase 2A catalytic subunit alpha isoform) down-regulates the activity of AKT (protein family) by dephosphorylation at Ser473 (RPHFPQFsYSASGTA), Thr308 (KDGATMKtFCGTPEY).
  Evidence (PMID 15367694; Mus musculus): Protein phosphatase 2A negatively regulates insulin's metabolic signaling pathway by inhibiting Akt (protein kinase B) activity in 3T3-L1 adipocytes
  Evidence (PMID 18160256; Homo sapiens): Overexpression of BTBD10 increased phosphorylation levels of Akts at both Thr(308) and Ser(473) while the reduction of the endogenous BTBD10 level resulted in a decrease in the phosphorylation levels of Akts. In vitro analysis indicated that BTBD10 bound to protein phosphatase 2A (PP2A) and inhibited dephosphorylation of Akts by PP2A.
- PPP2CA down-regulates SMAD3 by dephosphorylation.
  Evidence (PMID 20704570; Homo sapiens): Accordingly, smad3-associated pp2a activity was found under hypoxic conditions. Hypoxia attenuated the nuclear accumulation of tgf-beta-induced smad3 but did not affect smad2. Moreover, the influence of tgf-beta on a set of smad3-activated genes was attenuated by hypoxia, and this was reversed by chemical pp2a inhibition. Our data demonstrate the existence of a smad3-specific phosphatase and identify a novel role for pp2a.
  Evidence (PMID 19951945; Homo sapiens): Accordingly, smad3-associated pp2a activity was found under hypoxic conditions. Hypoxia attenuated the nuclear accumulation of tgf-beta-induced smad3 but did not affect smad2. Moreover, the influence of tgf-beta on a set of smad3-activated genes was attenuated by hypoxia, and this was reversed by chemical pp2a inhibition. Our data demonstrate the existence of a smad3-specific phosphatase and identify a novel role for pp2a.
- PPP2CA down-regulates AKT (protein family) by dephosphorylation at Thr450 (TAQMITItPPDQDDS).
  Evidence (PMID 11839802; Homo sapiens): Integrin alpha 2 beta 1 promotes activation of protein phosphatase 2a and dephosphorylation of akt and glycogen synthase kinase 3 beta
- PPP2CA down-regulates EIF4E by dephosphorylation at Ser209 (DTATKSGsTTKNRFV).
  Evidence (PMID 20927323; Homo sapiens): A recent study using genetically engineered mouse models has clearly shown that mnk-mediated eif4e phosphorylation is absolutely required for eif4e's oncogenic action. Taken together, we conclude that pp2a negatively regulates eif4e phosphorylation and eif4f complex assembly through dephosphorylation of mnk and eif4e, thus suggesting a novel mechanism by which pp2a exerts its tumor-suppressive function.
- PPP2CA down-regulates the activity of IRF3 by dephosphorylation.
  Evidence (PMID 24726876; Homo sapiens): RACK1 Negatively Regulates the Type I IFN pathway. Here we report that IRF3 is deactivated via dephosphorylation mediated by the serine and threonine phosphatase PP2A and its adaptor protein RACK1. The PP2A-RACK1 complex negatively regulated the IRF3 pathway after LPS or poly(I:C) stimulation or Sendai virus (SeV) infection.
- PPP2CA down-regulates ERK1/2 (protein family) by dephosphorylation.
  Evidence (PMID 12840032; Homo sapiens; inferred from 70% of family members): P-erk1/2 proteins were efficiently dephosphorylated in vitro by protein phosphatases 1 and 2a (pp1/2a) and mapk phosphatase 3 (mkp3).
- PPP2CA down-regulates NfKb-p65/p50 (complex) by dephosphorylation.
  Evidence (PMID 11591705; Homo sapiens, melanoma cell): Rela was dephosphorylated by a purified pp2a core enzyme, a heterodimer formed by the catalytic subunit of pp2a (pp2ac) and pr65, in a concentration-dependent manner.These data suggest that the constitutive activation of rela in melanoma cells could be due, at least in part, to the deficiency of pp2a, which exhibits decreased dephosphorylation of nf-kappa b/rela.
- PPP2CA down-regulates MAP3K7 by dephosphorylation at Thr187 (CDIQTHMtNNKGSAA).
  Evidence (PMID 17079228; Homo sapiens): Our results demonstrate that pp6 specifically down-regulates tak1 through dephosphorylation of thr-187 in the activation loop, which is likely important for suppressing inflammatory responses via tak1 signaling pathways.
- PPP2CA up-regulates RAF1 by dephosphorylation.
  Evidence (PMID 16239230; Homo sapiens, kidney): Both pp2a holoenzymes were found to associate with raf1 and catalyze dephosphorylation of inhibitory phospho-ser-259. Together these findings indicate that pp2a abalphac and abdeltac holoenzymes function as positive regulators of raf1-mek1/2-erk1/2 signaling by targeting raf1.
- PPP2CA down-regulates MEK1/2 (protein family) by dephosphorylation.
  Evidence (PMID 20626350; Homo sapiens): In particular, p38 mapk activity stimulates the physical association between ppa2 and mkk1/2- erk1/2 complex, leading to mkk1/2 dephosphorilation by pp2a.
- PPP2CA up-regulates the activity of BCL2 by dephosphorylation at Ser87 (AAAGPALsPVPPVVH).
  Evidence (PMID 15225643; Homo sapiens): The phosphorylation of Bcl-2 resulted in a reduction in anti-apoptotic function, implying that dephosphorylation promoted the anti-apoptotic activity of Bcl-2 protein in human tumor cell lines. Thus, the present findings suggest that ERK and PP2A are physiological regulators of Bcl-2 phosphorylation, and these enzymes exert an influence on the anti-apoptotic function of Bcl-2.phosphorylation of Bcl2 at Ser70 is proposed to be a dynamic process regulated by the sequential action of an agonist-activated Bcl2 kinase and PP2A.
- SMAD3 up-regulates the activity of SMAD3 by binding.
  Evidence (PMID 9670020; Chlorocebus aethiops): Smad2 and Smad3 form homo-oligomers upon phosphorylation by the constitutively active TGF-beta type I receptor, and this oligomerization does not require Smad4
- SMAD3 represses the expression of BCL2 by transcriptional regulation (indirect).
  Evidence (PMID 16766264; Homo sapiens): This protection is conferred by Smad3's ability to promote apoptosis by repressing Bcl-2 transcription in vivo through a GC-rich element in the Bcl-2 promoter.
- SMAD3 up-regulates Fibrosis (phenotype) (indirect).
  Evidence (PMID 30017632; Homo sapiens): Transforming growth factor-β1 (TGF-β1) is considered as a crucial mediator in tissue fibrosis and causes tissue scarring largely by activating its downstream small mother against decapentaplegic (Smad) signaling. Different TGF-β signalings play different roles in fibrogenesis. TGF-β1 directly activates Smad signaling which triggers pro-fibrotic gene overexpression. Excessive studies have demonstrated that dysregulation of TGF-β1/Smad pathway was an important pathogenic mechanism in tissue fibrosis. Smad2 and Smad3 are the two major downstream regulator that promote TGF-β1-mediated tissue fibrosis, while Smad7 serves as a negative feedback regulator of TGF-β1/Smad pathway thereby protects against TGF-β1-mediated fibrosis.
- CYCS (Cytochrome c) up-regulates the activity of CASP9 by binding.
  Evidence (PMID 9390557; Homo sapiens, HeLa cell): Caspase-9 and apaf-1 bind to each other via their respective nh2-terminal ced-3 homologous domains in the presence of cytochrome c and datp, an event that leads to caspase-9 activation.
- CYCS up-regulates the activity of APAF1 by binding.
  Evidence (PMID 15907471; Homo sapiens): Cytochrome c (Cyt c) is then released from the intermembrane space of the mitochondrion into the cytosol, where it binds to apoptotic protease-activating factor 1 (Apaf-1) in the presence of ATP/dATP to form the apoptosome.
  Evidence (PMID 9267021; Homo sapiens; Cytochrome C released from mitochondria): Once released from mitochondria, cytochrome c binds to Apaf-1, which may trigger the activation of caspase-3 in the presence of dATP.
  Evidence (PMID 15829969; Homo sapiens): During apoptosis, Apaf-1 binds to cytochrome c and in the presence of ATP/dATP forms an apoptosome, leading to the recruitment and activation of the initiator caspase, caspase-9.
  Evidence (PMID 16977332; Homo sapiens): Apaf-1 exists in an inactive conformation in cells and is activated through binding to cytochrome c and dATP.
- BCL2L1 (Bcl-2-like protein 1) down-regulates Apoptosis (phenotype) (indirect).
  Evidence (PMID 9393856; Mus musculus, FL5.12 cell): Bcl-xL Expression Prevents Cytochrome c Redistribution and Subsequent Mitochondrial Depolarization during Apoptosis. Bcl-xL expression prevented both cytochrome c redistribution and mitochondrial membrane depolarization. In contrast, zVAD treatment could not prevent either cytochrome c redistribution or mitochondrial membrane depolarization in control transfectants withdrawn from IL-3. Thus, cytochrome c redistribution from mitochondria is an early apoptotic event that precedes mitochondrial membrane depolarization. Bcl-xL expression functions to inhibit both of these events. In at least some forms of cell death, the ability of Bcl-xL to regulate these mitochondrial events cannot be mimicked by caspase inhibition
- BCL2L1 down-regulates the activity of CASP9 by binding.
  Evidence (PMID 9539746; Homo sapiens): Bcl2l1 associates with casp9 and apaf-1 in mammalian cells.Bcl-XL interacts with Apaf-1 and inhibits Apaf-1-dependent caspase-9 activation
- BCL2L1 up-regulates the activity of BAD by binding.
  Evidence (PMID 10949026; in vitro): Bad dimerizes with bcl-xl at the mitochondrial membrane where it exert its killing effects. Phosphorylation of bad promotes its binding to 14-3-3 protein, which may sequester bad from bcl-xl, thus promoting cell cells survival.
- BCL2L1 down-regulates the activity of APAF1 by binding.
  Evidence (PMID 9539746; Homo sapiens): These experiments demonstrate that bcl-xl associates with caspase-9 and apaf-1, and show that bcl-xl inhibits the maturation of caspase-9 mediated by apaf-1.
- BCL2L1 down-regulates BAX by binding.
  Evidence (PMID 9670005; Homo sapiens): The presence of an anti-apoptotic molecule such as bcl-2 or bcl-xl can inhibit the activation of bax following a death signal.
- TRAF3 (TNF receptor-associated factor 3) up-regulates the activity of TBK1 by binding.
  Evidence (PMID 24622840; Homo sapiens): MAVS also interacts with STING that locates at the ER (endoplasmic reticulum), and induces the ubiquitination and dimerization of STING. The activated STING recruits TBK1 and IRF3 and contributes to the phosphorylation of IRF3 mediated by TBK1.
- TRAF3 up-regulates the activity of MAP3K7 by ubiquitination.
  Evidence (PMID 26882989; Homo sapiens): Biological investigations demonstrated that TRAF3 activates TAK1 protein kinase activity via a direct binding to TAK1, then the RING finger of TRAF3 ubiquitinates TAK1, leading to TAK1 phosphorylation and activation. TRAF3 activates TAK1 through ubiquitination.
- G3BP1 (Ras GTPase-activating protein-binding protein 1) up-regulates the quantity of DDX58 (indirect).
  Evidence (PMID 31827077; Homo sapiens): We further identified that G3BP1 is able to interact with RIG-I and boost its expression. RIG-I expression could be stabilized by G3BP1 via antagonizing RNF125-mediated RIG-I degradation. Secondly, we demonstrated that G3BP1 potentiates the self-association and auto-ubiquitination of RNF125. Hence, it is more likely that G3BP1 first promotes RNF125 degradation by enhancing self-association and auto-ubiquitination of RNF125, and then RIG-I degradation mediated by RNF125 is alleviated
- G3BP1 up-regulates the activity of EIF2AK2 by binding.
  Evidence (PMID 25520508; Homo sapiens): We show that G3BP1 can activate effectors of the innate immune transcriptional program, culminating in enhanced expression of a set of cytokines. We demonstrate that a subset of PKR is recruited to SGs, that close-proximity interactions between G3BP1 and PKR complexes increase in response to stress and PKR activation, that once activated PKR no longer associates with SGs, and that the PXXP domain of G3BP1 is essential for PKR recruitment to SGs and PKR activation in cells. Together, these findings suggest that G3BP1 plays an important role in the recruitment of PKR to SGs and suggest that activation of PKR can take place at the SG.
  Evidence (PMID 25784705; Homo sapiens, U2-OS cell, HeLa cell): PKR directly interacts with G3BP1 through the NTF2-like and PXXP domains of G3BP1. The recruitment of inactive PKR to SGs through this interaction correlates with its activation

Genes: 3a, 3b, 6, 7a, 7b, 8a, 8b, 9b, ACE, ACE2, AGT, AGTR1, AGTR2, AKT1, AKT2, AKT3, AP2A2, AP2B1, AP2M1, AP2S1, APAF1, ATF2, ATF4, ATF6, BAD, BAX, BCL2, BCL2L1, BCL2L11, BID, CASP1, CASP3, CASP6, CASP8, CASP9, CCL2, CHUK, CLTA, CLTB, CLTC, CLTCL1, CREB1, CSNK2A1, CTSB, CTSL, CYCS, DDIT3, DDX1, DDX21, E, EGF, EGFR, EIF2AK2, EIF2AK3, EIF2S1, EIF4E, EIF4EBP1, EP300, ERN1, FADD, FAS, FASLG, FLNA, FOS, G3BP1, G3BP2, GRB2, HSPA5, IFIH1, IFITM1, IFITM2, IFITM3, IFITM5, IFNA1, IFNA10, IFNA14, IFNA16, IFNA17, IFNA2, IFNA21, IFNA4, IFNA5, IFNA6, IFNA7, IFNA8, IFNAR1, IFNAR2, IFNB1, IFNK, IFNW1, IKBKB, IKBKE, IKBKG, IL18, IL1B, IL6, IRF3, IRF9, JAK1, JUN, KRAS, LARP4B, M, MAP2K1, MAP2K2, MAP2K3, MAP2K4, MAP2K6, MAP2K7, MAP3K1, MAP3K7, MAPK1, MAPK10, MAPK11, MAPK12, MAPK13, MAPK14, MAPK3, MAPK8, MAPK9, MAS1, MAVS, MCL1, MYD88, N, NFKB1, NFKBIA, NLRP3, ORF4b, PABPC1, PARP1, PI4KB, PIK3CA, PIK3R1, PPP1CC, PPP1R15A, PPP2CA, PRKACA, PYCARD, RACK1, RAF1, RELA, REN, RIGI, RIPK1, S, SACM1L, SDCBP, SERPINE1, SMAD3, SMAD4, SMAD7, SOS1, STAT1, STAT2, STING1, TBK1, TGFB1, TGFB2, TGFB3, TGFBR1, TGFBR2, TICAM1, TLR1, TLR10, TLR2, TLR3, TLR4, TLR5, TLR6, TLR7, TLR8, TLR9, TMPRSS2, TNF, TNFRSF1A, TRADD, TRAF3, TRAF6, TYK2, XBP1, rep

Pathway: COVID-19 Causal Network (part 2 of 6)
SIGNOR pathway: SIGNOR-CCNView